IGF1R signaling pathway and its relevant drug resistance mechanisms: Promoting proliferation, inhibiting apoptosis and inducing changes to ABC transporter proteins and the ECM
Function of insulin-like growth factor 1 receptor in cancer resistance to chemotherapy. Jingsheng Yuan, et al. Oncol Lett. 2018 Jan;15(1):41-47. PMC5738696, F1

IGF1R signaling pathway and its relevant drug resistance mechanisms: Promoting proliferation, inhibiting apoptosis and inducing changes to ABC transporter proteins and the ECM. Silencing WT1 and mutant p53 causes loss of the inhibitory effects of the IGF1R promoter. Downregulating microRNAs, including miR-143, miR-503, miR-1271, causes the loss of IGF1R mRNA degradation and IGF1R translation inhibitory activity. Serum insulin-like growth factor binding proteins decrease the inhibitory effects of IGF1R post-transcriptionally, increasing IGF1R expression and activity. This may promote downstream phosphatidylinositol 3-kinase/protein kinase B and Grb2/RAS/RAF/mitogen-activated protein kinase signaling cascades, thereby enhancing cell proliferation and anti-apoptotic activity. In addition, IGF1R signaling pathways participate in regulating ABC genes and alter cell responses to chemotherapy. The ECM and IGF1R stabilize and activate the activity of one another. IGF1R, insulin-like growth factor 1 receptor; ABC, ATP-binding cassette; ECM, extracellular matrix; WT1, Wilms tumor 1; miR, microRNA; Grb2, growth factor receptor bound protein 2.

Candidate Homo sapiens genes, from OCR of the figure and alias matching: IGFBP3, IGFBP7, IGF1, IGF2, IGF1R, IRS1, GRB2, XIAP, MDM2, BAX, WT1, SP1, MIR143, MIR1271
